The genes and their functional relationships within the RLR signaling pathway
Whole transcriptome analysis reveals differential gene expression profile reflecting macrophage polarization in response to influenza A H5N1 virus infection. Na Zhang, et al. BMC Med Genomics. 2018;11:20. PMC6389164, Fig. 3

The genes and their functional relationships within the RLR signaling pathway. Genes highlighted in red show strong M1 subtype specific differential expression in response to H5N1 virus infection at 6-h post-infection. “NA” indicates nucleic acids

Automatic matches of the figure's words to Homo sapiens gene names (unchecked): RIPK1, CASP8, RIPK2, TNFAIP3, NFKBIA, AKT1, TRIM25, ISG15, CCL5, CCL2, RELA, MAVS, CXCL10, IL12B, MAP3K7, TRAF2, DHX58, HSP90AA1, HSP90B1, IFIH1, STAT1, IKBKE, IFNA1, IRF7, IFNA5, IKBKG, DDX3X, IRF3, IFNA8, TBK1, CD40, CD80
